Curated chemical-gene interactions, Comparative Toxicogenomics Database
Organism: Rattus norvegicus

Effects on cell and tissue processes:
- [Aroclors co-treated with Glutathione co-treated with Uridine Diphosphate Glucuronic Acid co-treated with the compound] results in increased xenobiotic metabolic process, in Microsomes, Liver (PMID 29162470)

Compound: Phosphoadenosine Phosphosulfate (MeSH D010724)
